Pathway figure: Decentralized Reinforcement Learning for Asymmetric Gene Network Interventions
Paper: Decentralized Reinforcement Learning for Asymmetric Gene Network Interventions. Seyed Hamid Hosseini, et al. IEEE Trans Comput Biol Bioinform. 2025;22(6). PMC12782805, F10

Caption: The pathway diagram for the gut microbiome network
